# VPS35L
Organism: Homo sapiens
Identifier: Q7Z3J2
Protein name: VPS35 endosomal protein-sorting factor-like

Regulation collected from pathway and interaction resources:
- Transcription factors without a cited paper, each regulates transcription of VPS35L: E2F1 [PAZAR, RegNetwork, TRED, DoRothEA confidence A]
- Binding partners, no direction known: COMMD1 [HINT, IntAct; PMID 25355947, 33961781, 35271311, 37172566]; VPS26C [HINT, IntAct; PMID 33961781, 35914814, 37172566, 38062209]; VPS29 [HINT, IntAct; PMID 33961781, 35271311, 37172566, 38062209, 38459129]

Intercellular roles and location: intracellular, transmembrane